carboxytolbutamide
Mus musculus, Comparative Toxicogenomics Database, MeSH C006913

Effects on cell and tissue processes:
- [aristolochic acid I affects amide metabolic process] which affects the abundance of carboxytolbutamide, in Serum (PMID 39098565)
- [Diquat affects urea metabolic process] which results in decreased abundance of carboxytolbutamide, in Kidney (PMID 36851058)
